Transferred to 7.1.1.6
EC 1.10.9.1
Class: Oxidoreductases > Acting on diphenols and related substances as donors > With a copper protein as acceptor

Comment:
* Transferred entry: plastoquinol-plastocyanin reductase. Now EC 7.1.1.6, plastoquinol-plastocyanin reductase

History:
* EC 1.10.9.1 created 1984 as EC 1.10.99.1, transferred 2011 to EC 1.10.9.1, deleted 2018
